Organism: Saccharomyces cerevisiae S288C
EC: 2.7.8.5
Location: Mitochondrion
General function: Involved in phosphotransferase activity, for other substituted phosphate groups
Specific function: Essential for the viability of mitochondrial petite mutant. Catalyzes the committed step to the synthesis of the acidic phospholipids

## Pathways
Cardiolipin Biosynthesis (PW002431); Cardiolipin Biosynthesis CL(10:0/10:0/10:0/28:0) (PW003484); Cardiolipin Biosynthesis CL(10:0/10:0/10:0/30:0) (PW003501); Cardiolipin Biosynthesis CL(10:0/10:0/12:0/26:0) (PW003502); Cardiolipin Biosynthesis CL(10:0/10:0/12:0/28:0) (PW003503); Glycerophospholipid metabolism (ec00564)

## Reactions
CDP-DG(16:0/16:0) + Glycerol 3-phosphate => PGP(16:0/16:0) + hydron + Cytidine monophosphate
CDP-DG(16:0/16:0) + Glycerol 3-phosphate => PGP(14:0/14:0) + hydron + Cytidine monophosphate
CDP-DG(14:0/14:0) + Glycerol 3-phosphate => PGP(14:0/14:0) + hydron + Cytidine monophosphate
CDP-DG(10:0/10:0) + Glycerol 3-phosphate => PGP(10:0/10:0) + hydron + Cytidine monophosphate
3-(3-sn-phosphatidyl)-sn-glycerol 1-phosphate + Cytidine monophosphate <=> CDP-diacylglycerol + Glycerol 3-phosphate

## Metabolites
Glycerol 3-phosphate; Cytidine monophosphate; hydron; CDP-DG(10:0/10:0); CDP-DG(10:0/12:0); CDP-DG(10:0/14:0); CDP-DG(10:0/14:1(11Z)); CDP-DG(10:0/14:1(9Z)); CDP-DG(10:0/15:0); CDP-DG(10:0/15:1(11Z)); CDP-DG(10:0/15:1(9Z)); CDP-DG(10:0/16:0); CDP-DG(10:0/16:1(11Z)); CDP-DG(10:0/16:1(9Z)); CDP-DG(10:0/18:0); CDP-DG(10:0/18:1(11Z)); CDP-DG(10:0/18:1(9Z)); CDP-DG(10:0/20:0); CDP-DG(10:0/20:1(11Z)); CDP-DG(10:0/20:1(13Z)); CDP-DG(10:0/22:0); CDP-DG(10:0/22:1(9Z)); CDP-DG(10:0/23:1(11Z)); CDP-DG(10:0/23:1(9Z)); CDP-DG(10:0/24:0); CDP-DG(10:0/24:1(11Z)); CDP-DG(10:0/24:1(9Z)); CDP-DG(10:0/25:0); CDP-DG(10:0/25:1(11Z)); CDP-DG(10:0/25:1(9Z)); CDP-DG(10:0/26:0); CDP-DG(10:0/26:1(11Z)); CDP-DG(10:0/26:1(9Z)); CDP-DG(12:0/12:0); CDP-DG(12:0/14:0); CDP-DG(12:0/14:1(11Z)); CDP-DG(12:0/14:1(9Z)); CDP-DG(12:0/15:0); CDP-DG(12:0/15:1(11Z)); CDP-DG(12:0/15:1(9Z)); CDP-DG(12:0/16:0); CDP-DG(12:0/16:1(11Z)); CDP-DG(12:0/16:1(9Z)); CDP-DG(12:0/18:0); CDP-DG(12:0/18:1(11Z)); CDP-DG(12:0/18:1(9Z)); CDP-DG(12:0/20:0); CDP-DG(12:0/20:1(11Z)); CDP-DG(12:0/20:1(13Z)); CDP-DG(12:0/22:0); CDP-DG(12:0/22:1(9Z)); CDP-DG(12:0/23:1(11Z)); CDP-DG(12:0/23:1(9Z)); CDP-DG(12:0/24:0); CDP-DG(12:0/24:1(11Z)); CDP-DG(12:0/24:1(9Z)); CDP-DG(14:0/14:0); CDP-DG(14:0/14:1(11Z)); CDP-DG(14:0/14:1(9Z)); CDP-DG(14:0/15:0); CDP-DG(14:0/15:1(11Z)); CDP-DG(14:0/15:1(9Z)); CDP-DG(14:0/16:0); CDP-DG(14:0/16:1(11Z)); CDP-DG(14:0/16:1(9Z)); CDP-DG(14:0/18:0); CDP-DG(14:0/18:1(11Z)); CDP-DG(14:0/18:1(9Z)); CDP-DG(14:0/20:0); CDP-DG(14:0/20:1(11Z)); CDP-DG(14:0/20:1(13Z)); CDP-DG(14:0/22:0); CDP-DG(14:0/22:1(9Z)); CDP-DG(14:1(11Z)/14:1(11Z)); CDP-DG(14:1(11Z)/14:1(9Z)); CDP-DG(14:1(11Z)/15:0); CDP-DG(14:1(11Z)/15:1(11Z)); CDP-DG(14:1(11Z)/15:1(9Z)); CDP-DG(14:1(11Z)/16:0); CDP-DG(14:1(11Z)/16:1(11Z)); CDP-DG(14:1(11Z)/16:1(9Z)); CDP-DG(14:1(11Z)/18:0); CDP-DG(14:1(11Z)/18:1(11Z)); CDP-DG(14:1(11Z)/18:1(9Z)); CDP-DG(14:1(11Z)/20:0); CDP-DG(14:1(11Z)/20:1(11Z)); CDP-DG(14:1(11Z)/20:1(13Z)); CDP-DG(14:1(11Z)/22:0); CDP-DG(14:1(11Z)/22:1(9Z)); CDP-DG(14:1(9Z)/14:1(11Z)); CDP-DG(14:1(9Z)/14:1(9Z)); CDP-DG(14:1(9Z)/15:0); CDP-DG(14:1(9Z)/15:1(11Z)); CDP-DG(14:1(9Z)/15:1(9Z)); CDP-DG(14:1(9Z)/16:0); CDP-DG(14:1(9Z)/16:1(11Z)); CDP-DG(14:1(9Z)/16:1(9Z)); CDP-DG(14:1(9Z)/18:0); CDP-DG(14:1(9Z)/18:1(11Z)); CDP-DG(14:1(9Z)/18:1(9Z)); CDP-DG(14:1(9Z)/20:0); CDP-DG(14:1(9Z)/20:1(11Z)); CDP-DG(14:1(9Z)/20:1(13Z)); CDP-DG(14:1(9Z)/22:0); CDP-DG(14:1(9Z)/22:1(9Z)); CDP-DG(15:0/15:0); CDP-DG(15:0/15:1(11Z)); CDP-DG(15:0/15:1(9Z)); CDP-DG(15:0/16:0); CDP-DG(15:0/16:1(11Z)); CDP-DG(15:0/16:1(9Z)); CDP-DG(15:0/18:0); CDP-DG(15:0/18:1(11Z)); CDP-DG(15:0/18:1(9Z)); CDP-DG(15:0/20:0); CDP-DG(15:0/20:1(11Z)); CDP-DG(15:0/20:1(13Z)); CDP-DG(15:1(11Z)/15:1(11Z)); CDP-DG(15:1(11Z)/15:1(9Z)); CDP-DG(15:1(11Z)/16:0); CDP-DG(15:1(11Z)/16:1(11Z)); CDP-DG(15:1(11Z)/16:1(9Z)); CDP-DG(15:1(11Z)/18:0); CDP-DG(15:1(11Z)/18:1(11Z)); CDP-DG(15:1(11Z)/18:1(9Z)); CDP-DG(15:1(11Z)/20:0); CDP-DG(15:1(11Z)/20:1(11Z)); CDP-DG(15:1(11Z)/20:1(13Z)); CDP-DG(15:1(9Z)/15:1(11Z)); CDP-DG(15:1(9Z)/15:1(9Z)); CDP-DG(15:1(9Z)/16:0); CDP-DG(15:1(9Z)/16:1(11Z)); CDP-DG(15:1(9Z)/16:1(9Z)); CDP-DG(15:1(9Z)/18:0); CDP-DG(15:1(9Z)/18:1(11Z)); CDP-DG(15:1(9Z)/18:1(9Z)); CDP-DG(15:1(9Z)/20:0); CDP-DG(15:1(9Z)/20:1(11Z)); CDP-DG(15:1(9Z)/20:1(13Z)); CDP-DG(16:0/16:0); CDP-DG(16:0/16:1(11Z)); CDP-DG(16:0/16:1(9Z)); CDP-DG(16:0/18:0); CDP-DG(16:0/18:1(11Z)); CDP-DG(16:0/18:1(9Z)); CDP-DG(16:0/20:0); CDP-DG(16:0/20:1(11Z)); CDP-DG(16:0/20:1(13Z)); CDP-DG(16:1(11Z)/16:1(11Z)); CDP-DG(16:1(11Z)/16:1(9Z)); CDP-DG(16:1(11Z)/18:0); CDP-DG(16:1(11Z)/18:1(11Z)); CDP-DG(16:1(11Z)/18:1(9Z)); CDP-DG(16:1(11Z)/20:0); CDP-DG(16:1(11Z)/20:1(11Z)); CDP-DG(16:1(11Z)/20:1(13Z)); CDP-DG(16:1(9Z)/16:1(11Z)); CDP-DG(16:1(9Z)/16:1(9Z)); CDP-DG(18:1(9Z)/18:1(9Z)); PGP(10:0/20:0); PGP(10:0/20:1(11Z)); PGP(10:0/20:1(13Z)); PGP(10:0/22:0); PGP(10:0/22:1(11Z)); PGP(10:0/22:1(9Z)); PGP(10:0/23:1(11Z)); PGP(10:0/23:1(9Z)); PGP(10:0/24:0); PGP(10:0/24:1(11Z)); PGP(10:0/24:1(9Z)); PGP(10:0/25:0); PGP(10:0/25:1(11Z)); PGP(10:0/25:1(9Z)); PGP(10:0/26:0); PGP(10:0/26:1(11Z)); PGP(10:0/26:1(9Z)); PGP(12:0/18:0); PGP(12:0/18:1(11Z)); PGP(12:0/18:1(9Z)); PGP(12:0/20:0); PGP(12:0/20:1(11Z)); PGP(12:0/20:1(13Z)); PGP(12:0/22:0); PGP(12:0/22:1(11Z)); PGP(12:0/22:1(9Z)); PGP(12:0/23:1(11Z)); PGP(12:0/23:1(9Z)); PGP(12:0/24:0); PGP(12:0/24:1(11Z)); PGP(12:0/24:1(9Z)); PGP(14:0/15:0); PGP(14:0/16:0); PGP(14:0/16:1(11Z)); PGP(14:0/16:1(9Z)); PGP(14:0/18:0); PGP(14:0/18:1(11Z)); PGP(14:0/18:1(9Z)); PGP(14:0/20:0); PGP(14:0/20:1(11Z)); PGP(14:0/20:1(13Z)); PGP(14:0/22:0); PGP(14:0/22:1(11Z)); PGP(14:0/22:1(9Z)); PGP(14:1(11Z)/16:0); PGP(14:1(11Z)/16:1(11Z)); PGP(14:1(11Z)/16:1(9Z)); PGP(14:1(11Z)/18:0); PGP(14:1(11Z)/18:1(11Z)); PGP(14:1(11Z)/18:1(9Z)); PGP(14:1(11Z)/20:0); PGP(14:1(11Z)/20:1(11Z)); PGP(14:1(11Z)/20:1(13Z)); PGP(14:1(11Z)/22:0); PGP(14:1(11Z)/22:1(11Z)); PGP(14:1(11Z)/22:1(9Z)); PGP(14:1(9Z)/16:0); PGP(14:1(9Z)/16:1(11Z)); PGP(14:1(9Z)/16:1(9Z)); PGP(14:1(9Z)/18:0); PGP(14:1(9Z)/18:1(11Z)); PGP(14:1(9Z)/18:1(9Z)); PGP(14:1(9Z)/20:0); PGP(14:1(9Z)/20:1(11Z)); PGP(14:1(9Z)/20:1(13Z)); PGP(14:1(9Z)/22:0); PGP(14:1(9Z)/22:1(11Z)); PGP(14:1(9Z)/22:1(9Z)); PGP(15:0/15:0); PGP(15:0/15:1(11Z)); PGP(15:0/15:1(9Z)); PGP(15:0/16:0); PGP(15:0/16:1(11Z)); PGP(15:0/16:1(9Z)); PGP(15:0/18:0); PGP(15:0/18:1(11Z)); PGP(15:0/18:1(9Z)); PGP(15:0/20:0); PGP(15:0/20:1(11Z)); PGP(15:0/20:1(13Z)); PGP(15:1(11Z)/15:1(11Z)); PGP(15:1(11Z)/15:1(9Z)); PGP(15:1(11Z)/16:0); PGP(15:1(11Z)/16:1(11Z)); PGP(15:1(11Z)/16:1(9Z)); PGP(15:1(11Z)/18:0); PGP(15:1(11Z)/18:1(11Z)); PGP(15:1(11Z)/18:1(9Z)); PGP(15:1(11Z)/20:0); PGP(15:1(11Z)/20:1(11Z)); PGP(15:1(11Z)/20:1(13Z)); PGP(15:1(9Z)/15:1(11Z)); PGP(15:1(9Z)/15:1(9Z)); PGP(15:1(9Z)/16:0); PGP(15:1(9Z)/16:1(11Z)); PGP(15:1(9Z)/16:1(9Z)); PGP(15:1(9Z)/18:0); PGP(15:1(9Z)/18:1(11Z)); PGP(15:1(9Z)/18:1(9Z)); PGP(15:1(9Z)/20:0); PGP(15:1(9Z)/20:1(11Z)); PGP(15:1(9Z)/20:1(13Z)); PGP(16:0/16:0); PGP(16:0/16:1(11Z)); PGP(16:0/16:1(9Z)); PGP(16:0/18:0); PGP(16:0/18:1(11Z)); PGP(16:0/18:1(9Z)); PGP(16:0/20:0); PGP(16:0/20:1(11Z)); PGP(16:0/20:1(13Z)); PGP(16:1(11Z)/16:1(11Z)); PGP(16:1(11Z)/16:1(9Z)); PGP(16:1(11Z)/18:0); PGP(16:1(11Z)/18:1(11Z)); PGP(16:1(11Z)/18:1(9Z)); PGP(16:1(11Z)/20:0); PGP(16:1(11Z)/20:1(11Z)); PGP(16:1(11Z)/20:1(13Z)); PGP(16:1(9Z)/16:1(11Z)); PGP(16:1(9Z)/16:1(9Z)); PGP(18:1(9Z)/18:1(9Z)); PGP(12:0/12:0); PGP(14:0/14:0); PGP(10:0/10:0)

## Gene Ontology
Function: catalytic activity; transferase activity; transferase activity, transferring phosphorus-containing groups; phosphotransferase activity, for other substituted phosphate groups
Process: metabolic process; organophosphate metabolic process; phospholipid metabolic process; phospholipid biosynthetic process

## References
PMID 8553693, PMID 9545322, PMID 8252640, PMID 1574125, PMID 9799363, PMID 18407956

Protein: CDP-diacylglycerol--glycerol-3-phosphate 3-phosphatidyltransferase (PGS1, YCL004W, UniProt P25578); also called Phosphatidylglycerophosphate synthase, PGP synthase